Pathway figure: Thioredoxin-Interacting Protein Mediates Sustained VEGFR2 Signaling in Endothelial Cells required for Angiogenesis
Paper: Thioredoxin-Interacting Protein Mediates Sustained VEGFR2 Signaling in Endothelial Cells required for Angiogenesis. Shin-Young Park, et al. Arterioscler Thromb Vasc Biol. ;33(4):737-743. PMC3629821, Figure 6
Text mining of the figure suggests these Homo sapiens genes: RAB5A, PLCG1, NOS3, TUBE1, PGF, AKT2, AKT1, VEGFA, AKT3, VEGFD, KDR, VEGFC, TXNIP, VEGFB

Caption: VEGF triggers autophosphorylation of VEGFR2 (Y1175), which is internalized inside endocytotic vesicles and leads to PLCγ1 phosphorylation in TXNIP-dependent. TXNIP sustains VEGFR2 signaling that required for EC tube formation and proliferation in angiogenesis. On the other hand, transient VEGFR2 signaling (p-AKT/p-eNOS pathway) is independent of TXNIP.
